Pathway figure: Crosstalk of hypoxia-induced endothelial-mesenchymal transition (EndMT) signaling pathways
Paper: RUNX3 modulates hypoxia-induced endothelial-to-mesenchymal transition of human cardiac microvascular endothelial cells. Yanhua Liu, et al. Int J Mol Med. 2017 Jul;40(1):65-74. PMC5466396, F9
Automatic matches of the figure's words to Homo sapiens gene names (unchecked): NOTCH1, RUNX3, SMAD2, SMAD3, SMAD4, HEY

Caption: Crosstalk of hypoxia-induced endothelial-mesenchymal transition (EndMT) signaling pathways. Under hypoxic conditions, transcription factor hypoxia inducible factor-1α (HIF-1α) protein is accumulated and functionally activated, which induces the expression of genes associated with EndMT, such as Notch1, transforming growth factor-β (TGF-β), and runt-related transcription factor 3 (RUNX3), and the stabilization of Snail and Slug. RUNX3 is likely to be a direct target of HIF-1α, which can stabilize the Notch-ICD. The Notch-ICD also promotes the expression of EndMT-associated genes. Hypoxia can also activate the TGF-β signaling pathway through Smad2/3 proteins to induce EndMT transcription factor expression. ICD, intracellular domain.
